Pathway figure: PARP inhibitors in HR-deficient cancer cells
Paper: The role of homologous recombination in human retrovirus-associated diseases. Mohammad Mehdi Akbarin, et al. Virus Genes. 2025 Dec 20;62(1). PMC12881183, F3
Text mining of the figure suggests these Homo sapiens genes: SSB, RAD51, BRCA2, BRCA1

Caption: Mechanism of PARP inhibitors in HR-deficient cancer cells. This diagram illustrates the therapeutic rationale behind the use of PARP inhibitors in tumors with homologous recombination (HR) deficiencies, such as those harboring BRCA1 or BRCA2 mutations. In normal cells, PARP enzymes detect and repair single-strand breaks (SSBs) through the base excision repair pathway, maintaining genomic integrity. Administration of a PARP inhibitor blocks this repair mechanism, leading to persistent SSBs. In HR-deficient cells, these unrepaired SSBs are converted into double-strand breaks (DSBs) during DNA replication. Because HR-deficient cells lack the machinery to accurately repair DSBs, the accumulation of damage leads to collapsed replication forks and activation of error-prone repair pathways. This event ultimately causes genomic instability and cell death a phenomenon termed synthetic lethality
